Possible Homo sapiens genes, matched automatically to the figure's text: HK2, MTOR, LDHA

Caption: GLUT1 primarily transports glucose and HK2 catalyzes the first step of glycolysis by conversion of glucose into glucose-6-phosphate and the terminal product of glycolysis is lactate. GLUT1 and HK2 are induced by activated PI3K and HIF-1α signaling pathways. These processes can be blocked by Sal-B treatment, which was attributable to the anti-carcinogenic activity of Sal-B
Paper: Salvianolic acid B inhibits glycolysis in oral squamous cell carcinoma via targeting PI3K/AKT/HIF-1α signaling pathway. Jie Wei, et al. Cell Death Dis. 2018 Jun;9(6):599. PMC5964095, Fig. 10
Pathway figure: Salvianolic acid B inhibits glycolysis in oral squamous cell carcinoma via targeting PI3K/AKT/HIF-1A signaling pathway
